Pathway: tricarboxylic acid cycle
Organism: Cereibacter sphaeroides (strain KD131 / KCTC 12085) (Rhodobacter sphaeroides)

Class: Carbohydrate metabolism

Sub-pathway: succinate from succinyl-CoA (ligase route)
Step 1 of 1: Succinate--CoA ligase [ADP-forming] subunit beta, gene sucC (RSKD131_2359), UniProt B9KNB3, EC 6.2.1.5
  succinyl-CoA + ADP + phosphate => succinate + ATP + CoA [RHEA:17661]
  succinyl-CoA + GDP + phosphate => GTP + succinate + CoA [RHEA:22120]
  Cofactors: Mg(2+)
  Evidence for the pathway: by sequence model
